Reaction: 2 2-aminophenol + O2 + Acceptor = 2-aminophenoxazin-3-one + a reduced two electron carrier + 2 H2O
Not balanced or not checked.
Compounds:
- 2-aminophenol (MNXM1100; chebi:18112), C6H7NO, charge 0, SMILES NC1=C(O)C=CC=C1
- O2 (MNXM735438; chebi:15379), O2, charge 0, SMILES O=O
- Acceptor (MNXM8975; keggC:C00028)
- 2-aminophenoxazin-3-one (MNXM2601; chebi:17293), C12H8N2O2, charge 0, SMILES NC1=CC2=NC3=CC=CC=C3OC2=CC1=O
- a reduced two electron carrier (MNXM36; metacycM:Donor-H2), H4*, charge 0, SMILES [H][*]([H])([H])[H]
- H2O (WATER; mnx:WATER), H2O, charge 0, SMILES [H]O[H]

The same reaction in each source database:
- ModelSEED: O2 + 2 o-Aminophenol + Acceptor = 2 H2O + Isophenoxazine + Donor-H2

Names: 2-aminophenol:O2 oxidoreductase; 2-aminophenol:oxygen oxidoreductase; GriF; O-AMINOPHENOL-OXIDASE-RXN.c; isophenoxazine synthase; o-aminophenol oxidase; o-aminophenol:O2 oxidoreductase
EC numbers: 1.10.3.4 (o-aminophenol oxidase)
Source identifiers: ModelSEED rxn20469
MetaNetX MNXR175615
